# KEGG_PHOTOSYNTHESIS_-_ANTENNA_PROTEINS

Organism: Arabidopsis thaliana
Source: PlantGSEA

Photosynthesis - antenna proteins

Genes (19):
AT5G28450, CAB1, CAB2, LHB1B1, LHB1B2, LHCA1, LHCA2, LHCA3, LHCA4, Lhca6, LHCB2.1, LHCB2.2, LHCB2.3, LHCB3, LHCB4.1, LHCB4.2, LHCB4.3, LHCB5, LHCB6

Collection: other
